5 reactions in ModelSEED biochemistry, ordered through shared intermediates.

1. L-tyrosine:2-oxoglutarate aminotransferase (rxn00527): 2-Oxoglutarate + L-Tyrosine <=> L-Glutamate + p-hydroxyphenylpyruvate. EC 2.6.1.1, 2.6.1.5, 2.6.1.57, 2.6.1.9; dG'0 0.1 +/- 0.0 kcal/mol (openTECR)
2. 4-Hydroxyphenylpyruvate:oxygen oxidoreductase (hydroxylating,decarboxylating) (rxn01827): O2 + p-hydroxyphenylpyruvate => CO2 + Homogentisate. EC 1.13.11.27
3. Homogentisate:oxygen 1,2-oxidoreductase (decyclizing) (rxn01825): O2 + Homogentisate => H+ + 4-Maleylacetoacetate. EC 1.13.11.5
4. 4-Maleylacetoacetate cis-trans-isomerase (rxn02276): 4-Maleylacetoacetate <=> Fumarylacetoacetate. EC 5.2.1.2; dG'0 -0.0 +/- 0.0 kcal/mol (eQuilibrator)
5. 4-fumarylacetoacetate fumarylhydrolase (rxn00993): H2O + Fumarylacetoacetate => H+ + Fumarate + Acetoacetate. EC 3.7.1.2

Name of this MetaCyc pathway: L-tyrosine degradation I
Classes: L-tyrosine Degradation; Proteinogenic Amino Acid Degradation; Amino Acid Degradation; Degradation/Utilization/Assimilation
Contains: 4-hydroxyphenylpyruvate biosynthesis